Reaction: beta-L-arabinofuranosyl-(1->2)-beta-L-arabinofuranose + H2O = 2 beta-L-arabinofuranose
Mass and charge balanced.

The same reaction in each source database:
- KEGG: beta-L-Arabinofuranosyl-(1->2)-beta-L-arabinofuranose + H2O <=> 2 beta-L-Arabinofuranose
- MetaCyc: beta-L-arabinofuranosyl-(1->2)-beta-L-arabinofuranose + H2O => 2 beta-L-arabinofuranose
- Rhea: beta-L-arabinofuranosyl-(1->2)-beta-L-arabinofuranose + H2O = 2 beta-L-arabinofuranose
- ModelSEED: H2O + beta-L-Arabinofuranosyl-(1->2)-beta-L-arabinofuranose = 2 beta-L-Arabinose

Names: beta-L-arabinofuranoside non-reducing end beta-L-arabinofuranosidase; non-reducing end beta-L-arabinofuranosidase
EC numbers: 3.2.1.185 (non-reducing end beta-L-arabinofuranosidase)
Source identifiers: KEGG R10346, MetaCyc RXN-14089, Rhea 36051, ModelSEED rxn40171
MetaNetX MNXR113701
